iSB619: Aminosugar Metabolism
Organism: Staphylococcus aureus subsp. aureus N315
3 reactions and 3 genes.

reaction | equation | compartment | EC | gene rule | PMID
N-Acetylneuraminate lyase | N-Acetylneuraminate -> N-Acetyl-D-mannosamine + Pyruvate | cytosol | 4.1.3.3 | SA_RS01755 | -
N-acetyl-D-mannosamine kinase | N-Acetyl-D-mannosamine + ATP -> N-Acetyl-D-mannosamine 6-phosphate + ADP + H+ | cytosol | 2.7.1.60 | SA_RS04070 | -
Glucosamine-1-phosphate N-acetyltransferase | Acetyl-CoA + D-Glucosamine 1-phosphate -> N-Acetyl-D-glucosamine 1-phosphate + CoA + H+ | cytosol | 2.3.1.4, 2.3.1.157 | glmU [SA_RS02635] | -